Pathway figure: Proposed model for depolarization-triggered activation of the ERK/CREB pathway via a direct interaction of the intracellular B2b with H-Ras
Paper: β-Subunit of the voltage-gated Ca2+ channel Cav1.2 drives signaling to the nucleus via H-Ras. Evrim Servili, et al. Proc Natl Acad Sci U S A. 2018 Sep 11;115(37):E8624-E8633. PMC6140482, Fig. 7
Automatic matches of the figure's words to Homo sapiens gene names (unchecked): CREB1, RAF1, ATF2, CREB3, RPS6KA1, BRAF, CREB3L4, ATF1, CREB3L3, CREB3L2, RASGRF1, CREM, CACNA1E, MAPK1, MAPK3, HRAS, RPS6KA6, MAP2K2, ARAF, RPS6KA2, RPS6KA3, RPS6KB1, RPS6KB2, RPS6KA5, CREB3L1, CREB5, RPS6KA4, MAP2K1

Caption: Proposed model for depolarization-triggered activation of the ERK/CREB pathway via a direct interaction of the intracellular β2b with H-Ras. Upon neuronal stimulation by membrane depolarization, the α11.2 pore-forming subunit of the L-type channel Cav1.2 conveys a concerted signal from the multi-Ca2+ ion-bound pore to the β2 subunit. The β2 subunit interacts directly with H-Ras and H-Ras/GRF1. Activated H-Ras initiates the phosphorylation of Raf, and through the MEK/ERK/RSK/CREB pathway, triggers signaling to the nucleus. α11.2, pore-forming subunit; α2δ, extracellular subunit; β2, intracellular subunit.
